Heymann Nephritis Antigenic Complex
Rattus norvegicus, Comparative Toxicogenomics Database, MeSH D026541

Heymann Nephritis Antigenic Complex results in increased expression of mRNA:
- Ptger3 (PMID 14636300)

Interactions in context:
- Celecoxib inhibits the reaction [Heymann Nephritis Antigenic Complex results in increased expression of PTGER3 mRNA] (PMID 14636300)
- [Celecoxib co-treated with Heymann Nephritis Antigenic Complex] affects the expression of PTGER4 mRNA (PMID 14636300)
